Reaction: 2-Deoxyecdysone <=> Ecdysone
KEGG reaction R08135

[Equation]
2-Deoxyecdysone <=> Ecdysone

[Compounds]
Ecdysone (C00477, C27H44O6)
2-Deoxyecdysone (C16495, C27H44O5)

[Substrate-product pairs]
Ecdysone / 2-Deoxyecdysone (RC00661)

[Pathways]
Insect hormone biosynthesis (map00981)

[Enzymes]
(EC 1.14.-.-)

[Orthologs]
ecdysteroid 2-hydroxylase (SAD, CYP315A1, K10722)

[Comment]
CYP315A1: 2-hydroxylase
